Map: JAK-STAT signaling (cancer)
KEGG network variation map nt06219, Homo sapiens
Category: Disease view; Cancer signaling

[Members]
- Cytokine-Jak-STAT signaling pathway (N00053): Cytokine -> Receptor -> JAK -> STAT => PIM1
- KSHV vIL-6 to Jak-STAT signaling pathway (N00181): vIL6 -> IL6ST -> JAK2 -> STAT3
- HTLV-1 p12 to Jak-STAT signaling pathway (N00491): P12 -> IL2RB/G -> JAK1/3 -> STAT5 => IL2
- EGF-Jak-STAT signaling pathway (N00094): EGF -> EGFR -> JAK1 -> STAT1/3/5
- ERBB2-overexpression to EGF-Jak-STAT signaling pathway (N00095): EGF -> (ERBB2*+EGFR) -> JAK1 -> STAT1/3 => VEGFA
- EML4-ALK fusion kinase to Jak-STAT signaling pathway (N00105): EML4-ALK -> JAK3 -> STAT3,STAT5
- BCR-ABL fusion kinase to Jak-STAT signaling pathway (N00055): BCR-ABL -> STAT5 => BCL2L1
- FLT3LG-FLT3-STAT5 signaling pathway (N00219): FLT3LG -> FLT3 -> STAT5
- Duplication or mutation-activated FLT3 to Jak-STAT signaling pathway (N00054): FLT3* -> STAT5 => PIM1/2
- ACH-CHRN-JAK-STAT signaling pathway (N01340): ACh -> CHRNA7 -> JAK2 -> STAT3
- NNK/NNN to Jak-STAT signaling pathway (N01341): (NNK,NNN) -> CHRNA7 -> JAK2 -> STAT3 => IKBKE
- Nicotine to Jak-STAT signaling pathway (N01342): Nicotine -> (CHRNA4+CHRNB2) -> JAK2 -> STAT3 => CCND1
